Curated chemical-gene interactions, Comparative Toxicogenomics Database
Organism: Homo

The compound results in increased expression of mRNA:
- CPT1A (PMID 17223147)

The compound results in decreased expression of protein:
- HSPA5 (PMID 17223147)

Compound: Isoflurophate (MeSH D007531)
